MNXR171115: reaction in the MetaNetX namespace

Reaction: N-terminal N-methyl-glycyl-L-lysyl-L-glutamyl-[protein] + S-adenosyl-L-methionine = N-terminal N,N-dimethyl-glycyl-L-lysyl-L-glutamyl-[protein] + S-adenosyl-L-homocysteine
Not balanced or not checked.
Compounds:
- N-terminal N-methyl-glycyl-L-lysyl-L-glutamyl-[protein] (MNXM1091039; rheaG:15141)
- S-adenosyl-L-methionine (MNXM1363767; chebi:59789), C15H23N6O5S, charge 1, SMILES C[S+](CC[C@H]([NH3+])C(=O)[O-])C[C@H]1O[C@@H](N2C=NC3=C2N=CN=C3N)[C@H](O)[C@@H]1O
- N-terminal N,N-dimethyl-glycyl-L-lysyl-L-glutamyl-[protein] (MNXM1091040; rheaG:15142)
- S-adenosyl-L-homocysteine (MNXM1102167; chebi:57856), C14H20N6O5S, charge 0, SMILES NC1=NC=NC2=C1N=CN2[C@@H]1O[C@H](CSCC[C@H]([NH3+])C(=O)[O-])[C@@H](O)[C@H]1O

The same reaction in each source database:
- Rhea 58448: N-terminal N-methyl-glycyl-L-lysyl-L-glutamyl-[protein] + S-adenosyl-L-methionine = N-terminal N,N-dimethyl-glycyl-L-lysyl-L-glutamyl-[protein] + S-adenosyl-L-homocysteine + H(+)
